Increase, Cell death leads to altered, inner ear development
Key event relationship 2467, AOP-Wiki
Upstream event: Increase, Cell death
Downstream event: altered, inner ear development

Taxa (evidence): zebrafish (high)
Life stages: Embryo (high)
Sex: Unspecific (high)

Part of:
- GSK3beta inactivation leading to increased mortality via defects in developing inner ear (AOP 410)

Description:
Increased cell death in otic vesicle leads to abnormal inner ear development.

Weight of evidence:
The vertebrate inner ear develops from the otic placode, an ectodermal thickening that appears early in development and invaginates to form the otic vesicle (Aghaallaei et al., 2007). Eya1 gene was shown to regulate cell death during development of otic vesicle (Abdelhak et al., 1997; Kozlowski et al., 2005; Schlosser, 2014; Whitfield et al., 2002; Zhou et al., 2017). Increased cell death resulted in smaller otic vesicle (Kozlowski et al., 2005).

Biological plausibility:
Increased cell death in otic vesicle leads to sensory defects via malformations of inner ear and lateral line sensory systems (Kozlowski et al., 2005).
- Increased levels of apoptosis occur in the migrating primordia of the posterior lateral line in dog (the zebrafish mutation dog-eared that is defective in formation of the inner ear and lateral line sensory systems) embryos and as well as in regions of the developing otocyst that are mainly fated to give rise to sensory cells of the cristae. Ectopic cell death throughout the otic vesicle is the likely cause of the smaller otic vesicles observed in dog embryos during embryogenesis (Kozlowski et al., 2005).
- After Six1 or Eya1 loss of function, the numbers of sensory receptors and neurons in the sense organs and ganglia derived from the olfactory, otic, lateral line, profundal/trigeminal, and epibranchial placodes are reduced, and only small, malformed sense organs develop that are abnormally patterned and functionally deficient (Schlosser, 2014).
- Other cell types of the inner ear, including supporting cells and endolymph-producing cells, are also derived from the otic placode as are the sensory neurons of the vestibulocochlear ganglion, which innervate the hair cells. The lateral line placodes of fishes and amphibians also give rise to hair cells and supporting cells, which form small mechanosensory organs (neuromasts) distributed in lines along the body surface and involved in the detection of water movements. They also produce the sensory neurons innervating these receptor organs (Schlosser, 2014; Whitfield, 2002).
- Dog-eared zebrafish mutants exibit increased death in otic vesicle during development; loss of cristae; abnormal macuae and semicircular canal system (Kozlowski et al., 2005; Whitfield et al., 1996, 2002). Dog-eared mutants are zebrafish model for human branchio-oto renal syndrome (Whitfield, 2002).
- BOR (branchio-oto-renal) syndrome in humans is characterized by branchial cleft abnormalities, otic developmental defects and renal malformations. To date, autosomal dominant mutations in the EYA1 (Eyes Absent 1) gene are the most common genetic cause of BOR. EYA1 is the human homologue of the Drosophila gene eya (eyes absent), in which null mutations result in eyeless fly embryos due to apoptotic loss of eye disc cells (Bonini et al., 1993). Subsequent studies reported homologues of the eya gene in vertebrates (Duncan et al., 1997; Li et al., 2010).

Empirical evidence:
No Data.

Uncertainties and inconsistencies:
No Data.

Known modulating factors:
No Data.

Quantitative understanding:
No Data.

Response-response relationship:
No Data.

Time scale:
Zebrafish morphological defects of the otic vesicle are first obvious at 48 hpf, some 38 h after the onset of eya1 expression in the preplacodal domain, and 24 h after increased apoptosis is observed. By 48 hpf, otic vesicles of the weakest dog phenotypic class are slightly smaller and more oblong in shape than wild-type siblings. As the phenotypic severity increases, dog otic vesicles are less round at the anterior end, developing an indented or folded appearance. By 72 hpf, dog otic vesicles are visibly smaller than those of wild-type siblings and distortion of the anterior end of the vesicle is more pronounced. At 96 hpf, otic vesicles of the severe phenotypic class are significantly smaller than wild- type siblings and have a narrow, cylindrical appearance (Kozlowski et al., 2005).

Feedback loops:
No Data.

Taxonomic applicability:
Evidence was provided for Zebrafish (Whitfield et al., 1996; Kozlowski et al., 2005), other vertebrates (Schlosser et al., 2008), mice (Johnson et al., 1999; Xu et al., 1999) and human (Bonini, Leiserson and Benzer, 1993).

References:
Abdelhak, S., Kalatzis, V., Heilig, R., Compain, S., Samoson, D., Vincent, C., Weil, D., Cruaud, C., Sahly, I., Leibovici, M., Bitner-Glindzicz, M., & Francis, M. (1997). A human homologue of the Drosophila eyes absent gene underlies branchio-oto-renal (BOR) syndrome and identifies a novel gene family. Nature Genetics, 15, 157–167. https://doi.org/10.1038/ng0297-157
Aghaallaei, N., Bajoghli, B., & Czerny, T. (2007). Distinct roles of Fgf8, Foxi1, Dlx3b and Pax8/2 during otic vesicle induction and maintenance in medaka. Developmental Biology, 307(2), 408–420. https://doi.org/10.1016/j.ydbio.2007.04.022
Bonini, N. M., Leiserson, W. M., & Benzer, S. (1993). The eyes absent gene: Genetic control of cell survival and differentiation in the developing Drosophila eye. Cell, 72(3), 379–395. https://doi.org/10.1016/0092-8674(93)90115-7
Duncan, M. K., Kos, L., Jenkins, N. A., Gilbert, D. J., Copeland, N. G., & Tomarev, S. I. (1997). Eyes absent: a gene family found in several metazoan phyla. In Mammalian Genome (Vol. 8). Spfinger-VerlagNew York Inc.
Johnson, K. R., Cook, S. A., Erway, L. C., Matthews, A. N., Sanford, L. P., Paradies, N. E., & Friedman, R. A. (1999). Inner ear and kidney anomalies caused by IAP insertion in an intron of the Eya1 gene in a mouse model of BOR syndrome. In Human Molecular Genetics (Vol. 8, Issue 4).
Kozlowski, D. J., Whitfield, T. T., Hukriede, N. A., Lam, W. K., & Weinberg, E. S. (2005). The zebrafish dog-eared mutation disrupts eya1, a gene required for cell survival and differentiation in the inner ear and lateral line. Developmental Biology, 277(1), 27–41. https://doi.org/10.1016/j.ydbio.2004.08.033
Li, Y., Manaligod, J. M., & Weeks, D. L. (2010). EYA1 mutations associated with the branchio-oto-renal syndrome result in defective otic development in Xenopus laevis. Biol. Cell, 102, 277–292. https://doi.org/10.1042/BC20090098
Schlosser, G. (2014). Early embryonic specification of vertebrate cranial placodes. Wiley Interdisciplinary Reviews: Developmental Biology, 3(5), 349–363. https://doi.org/10.1002/wdev.142
Schlosser, G., Awtry, T., Brugmann, S. A., Jensen, E. D., Neilson, K., Ruan, G., Stammler, A., Voelker, D., Yan, B., Zhang, C., Klymkowsky, M. W., & Moody, S. A. (2008). Eya1 and Six1 promote neurogenesis in the cranial placodes in a SoxB1-dependent fashion. Developmental Biology, 320(1), 199–214. https://doi.org/10.1016/j.ydbio.2008.05.523
Whitfield, T. T. (2002). Zebrafish as a Model for Hearing and Deafness. J Neurobiol, 53, 157–171. https://doi.org/10.1002/neu.10123
Whitfield, T. T., Granato, M., Van Eeden, F. J. M., Schach, U., Brand, M., Furutani-Seiki, M., Haffter, P., Hammerschmidt, M., Heisenberg, C. P., Jiang, Y. J., Kane, D. A., Kelsh, R. N., Mullins, M. C., Odenthal, J., & Nüsslein-Volhard, C. (1996). Mutations affecting development of the zebrafish inner ear and lateral line. Development, 123, 241–254. https://doi.org/10.1242/dev.123.1.241
Whitfield, T. T., Riley, B. B., Chiang, M. Y., & Phillips, B. (2002). Development of the zebrafish inner ear. Developmental Dynamics, 223(4), 427–458. https://doi.org/10.1002/dvdy.10073
Xu, P. X., Adams, J., Peters, H., Brown, M. C., Heaney, S., & Maas, R. (1999). Eya1-deficient mice lack ears and kidneys and show abnormal apoptosis of organ primordia. Nature Genetics, 23(1), 113–117. https://doi.org/10.1038/12722
Zhou, J. J., Huang, Y., Zhang, X., Cheng, Y., Tang, L., & Ma, X. (2017). Eyes absent gene (EYA1) is a pathogenic driver and a therapeutic target for melanoma (Vol. 8, Issue 62). www.impactjournals.com/oncotarget